Organism: Homo sapiens
Source: PhosphoSitePlus regulatory sites

Modified sites with a known effect (8):
- S7 phosphorylation: _MSQGILsPPAGLLS | function: molecular association, regulation; intracellular localization; protein conformation | process: cell cycle regulation | protein binding: INCENP (disrupted) | note: favours solubility, inhibits microtubule binding | PMID 24656812
- S21 phosphorylation: SDDDVVVsPMFESTA | function: molecular association, regulation; intracellular localization; protein conformation | process: cell cycle regulation | protein binding: INCENP (disrupted) | note: favours solubility, inhibits microtubule binding | PMID 24656812
- T198 phosphorylation: LQGQLHPtPDLKPLL | domain Kinesin | function: molecular association, regulation; intracellular localization; protein conformation | process: cell cycle regulation | protein binding: INCENP (disrupted) | note: favours solubility, inhibits microtubule binding | PMID 24656812
- S244 phosphorylation: LSTSLKRsVYIESRI | domain Kinesin | function: intracellular localization; activity, inhibited | process: chromatin organization, altered | note: inhibits microtubule bundling activity but not microtubule binding | PMID 28630147
- S532 phosphorylation: KEHSLQVsPSLEKGA | function: molecular association, regulation; intracellular localization; protein conformation | process: cell cycle regulation | protein binding: AurB (disrupted); INCENP (disrupted) | note: favours solubility, inhibits microtubule binding | PMID 24656812
- T857 phosphorylation: LRNLLPRtPTCQSST | function: molecular association, regulation; intracellular localization; protein conformation | process: cell cycle regulation | protein binding: AurB (disrupted); INCENP (disrupted) | note: favours solubility, inhibits microtubule binding | PMID 24656812
- S867 phosphorylation: CQSSTDCsPYARILR | function: molecular association, regulation; intracellular localization; protein conformation | process: cell cycle regulation | protein binding: AurB (disrupted); INCENP (disrupted) | note: favours solubility, inhibits microtubule binding | PMID 24656812
- S878 phosphorylation: RILRSRRsPLLKSGP | function: molecular association, regulation; intracellular localization; protein conformation | process: cell cycle regulation; cytoskeletal reorganization | protein binding: AurB (disrupted); INCENP (disrupted) | note: favours solubility, inhibits microtubule binding; inhibits abscission | PMID 24656812; 27939310

Protein: KIF20A (kinesin family member 20A)
Protein type: Microtubule-binding; Motor
UniProt: O95235
